Organism: Homo sapiens

Complexes listed under this subunit:
1. [this subunit] x2 [PDB; PDB:2v1w, PDB:4q2o]

Subunit: PDLIM4